Exploiting DNA Damage Repair in Precision Cancer Therapy: BRCA1 as a Prime Therapeutic Target
Exploiting DNA Damage Repair in Precision Cancer Therapy: BRCA1 as a Prime Therapeutic Target. Liliana Raimundo, et al. Cancers (Basel). 2021 Jul;13(14):3438. PMC8303227, F4

Double-strand breaks (DSBs) repair by homologous recombination (HR). DNA end resection occurs in the primary steps, a process that leads to nucleolytic degradation of DSBs 5′-ending strands to generate a 3′-end single stranded DNA (ssDNA). MRE11/RAD50/NSB1 (MRN) complex is the first to be recruited to DSBs sites, competing with Ku70/80 from non-homologous end joining (NHEJ) pathway. MRN complex phosphorylates ataxia-telangiectasia mutated (ATM) and recruits it to DSBs sites, leading to its auto-phosphorylation and phosphorylation of MRN complex. ATM phosphorylates checkpoint kinase 2 (Chk2) and the histone H2AX (γH2AX), recruiting the mediator of DNA damage checkpoint 1 (MDC1), which enhances ATM phosphorylation and promotes MRN and BRCA1 A complexes recruitment to damage sites. p53-binding protein 1 (53BP1) antagonizes BRCA1 in DSBs resection. Together with C-terminal-binding interacting protein (CtIP) (phosphorylated by MRN, ATM, cyclin-dependent kinase 2 (CDK2) and ubiquitinated by BRCA1), the MRN complex initiates DSBs resection to expose ssDNA with 3′ ends that undergo strand invasion into a homologous duplex (red), promoting HR. Ataxia telangiectasia and Rad3-related (ATR) is the primary sensor of replication stress (stalling of replication forks or formation of SSBs), which phosphorylation activates Chk1 and Chk2 and it is recruited to ssDNA sites. ssDNA tails are coated by replication protein A (RPA) followed by the formation of a D-loop structure through RAD51 load on the ssDNA. This is mediated by several proteins as BRCA2/Partner and localizer of BRCA2 (PALB2)/DSS1, BRCA1/BRCA1-associated RING domain (BARD1) and RAD51 cofactors, which allows RAD51 microfilaments formation and subsequent 3′-end strand invasion into the homologous DNA template and D-loop formation. The strand displaced by synthesis (red) anneals to the other resected end of the DSB (blue). To complete the HR process, the newly synthesized strand can dissociate to anneal to the other end. Different outcomes are possible, namely formation of Holliday junctions through DSBs repair (DSBR), synthesis-dependent strand annealing (SDSA) and break-induced DNA replication (BIR). Ubiquitination (UB); Phosphorylation (P); Exonuclease 1 (Exo1); DNA helicase/endonuclease 2 (DNA2); DNA topoisomerase 2-binding protein 1 (TOPBP1); BRCA1 A complex subunit (ABRAXAS); BRCA1-associated C-terminal helicase (BACH1); MutL homolog 1 (MLH1); MutS homolog 6 (MSH6); BRCA1/BRCA2-Containing Complex Subunit 36 (BRCC36) and BRCC45; Receptor-associated protein 80 (RAP80); X-Ray repair cross complementing 2 (XRCC2) and XRCC3.

Text mining of the figure suggests these Homo sapiens genes: BRCA1, EXO1, RAD51, RAD50, RAD1, MRE11, RAD52, BRCA2, PALB2, RCC2, MDC1, ATM, BARD1, ATR, MSH6, BRIP1, CDK1, CDK2, CP, TOPBP1, SSB
Text mining of the figure suggests these Mus musculus genes: Brca1, Exo1, Rad51, Rad50, Rad1, Rad52, Brca2, Dss1, Palb2, Rcc2, Mdc1, Atm, Bard1, Atr, Msh6, Brip1, Cdk1, Cdk2, Cp, Nba1, Topbp1, Ssb
